GAPDHP22 (Homo sapiens): relations recorded in Comparative Toxicogenomics Database

GAPDHP22 is affected by S-(1,2-dichlorovinyl)-L-cysteine [PMID 35811015].